yybP-ykoY regulon
Vibrio cholerae O1 biovar eltor str. N16961, RegPrecise 3

Regulator family: RF00080
Regulog: yybP-ykoY - Vibrionales
Regulator type: RNA regulatory element
Size: 2 genes in 2 operons
Method: comparative genomics reconstruction; positions are relative to the first gene's start codon

Regulated operons:
- COG2119. Element: GCTCCGTCTTTGGGG... at -153 (score 60.9). Genes: COG2119 (VC0022): hypothetical protein.
- ykoY. Element: GGCGACGTTTTGGGG... at -209 (score 49.2). Genes: ykoY (VCA0546): Integral membrane protein TerC.
